A compound

[Properties]
  Formula: C20H32O2
  Exact mass: 304.2402
  Mol weight: 304.47

[Classification]
  Lipids > PR  Prenol lipids > PR01 Isoprenoids > PR0104 C20 isoprenoids (diterpenes) > PR010447 Pachydictyane and cneorubin diterpenoids
  Phytochemical compounds > Terpenoids > Diterpenoids (C20) > Others

This compound is Acutilol A.
KEGG compound C09057

[Cross-references]
  CAS: 182284-97-5
  PubChem: 11249
  ChEBI: 2451
  LIPIDMAPS: LMPR0104470001
  KNApSAcK: C00003399
  NIKKAJI: J764.139G
